Increased, De Novo FA synthesis
Key event 458, AOP-Wiki

Level of organisation: Cellular
Cell type: hepatocyte
Component: process fatty acid biosynthetic process (GO:0006633), object fatty acid (CHEBI:35366), action increased
Upstream events: Activation, ChREBP; Up Regulation, FAS; Up Regulation, Acetyl-CoA carboxylase-1 (ACC-1); Activation, LXR alpha
Downstream events: Accumulation, Fatty acid; Increase, Liver steatosis

Part of:
- NR1I3 (CAR) suppression leading to hepatic steatosis (AOP 58, as key event)
- NFE2L2/FXR activation leading to hepatic steatosis (AOP 61, as key event)